EFG1 regulon (part 2 of 3)
Candida parapsilosis CDC317, YEASTRACT+

Systematic name: CPAR2_701620
Targets: 4169 genes: 1276 with DNA binding evidence, 3787 with expression evidence, 894 with both
Sign: positive means that the factor raises the gene's expression

CPAR2_801090, CPAR2_801100, CPAR2_801110, CPAR2_801190, CPAR2_801200, CPAR2_801310, CPAR2_801430, CPAR2_801480, CPAR2_801490, CPAR2_801500, CPAR2_801510, CPAR2_801610, CPAR2_801650, CPAR2_801655, CPAR2_801710, CPAR2_801720, CPAR2_801780, CPAR2_801790, CPAR2_801820, CPAR2_801830, CPAR2_801850, FAD3, CPAR2_801950, CPAR2_801960, CPAR2_801990,
CPAR2_802000, CPAR2_802070, CPAR2_802250, CPAR2_802270, CPAR2_802420, CPAR2_802550, CPAR2_802630, CPAR2_802640, CPAR2_802690, CPAR2_802720, CPAR2_802840, CPAR2_802980, CPAR2_803360, CPAR2_803370, CPAR2_803450, CPAR2_803460, CPAR2_803470, CPAR2_803500, CPAR2_803750, CPAR2_803800, CPAR2_803810, CPAR2_803820, CPAR2_803830, CPAR2_803850, CPAR2_803860,
CPAR2_803870, CPAR2_803920, CPAR2_804130, CPAR2_804150, CPAR2_804320, CPAR2_804410, CPAR2_804420, CPAR2_804460, CPAR2_804590, CPAR2_804610, CPAR2_804640, CPAR2_804650, CPAR2_804740, CPAR2_804750, CPAR2_804760, CPAR2_804810, CPAR2_804820, CPAR2_804840, CPAR2_804950, CPAR2_804980, CPAR2_804990, CPAR2_805000, CPAR2_805090, CPAR2_805160, CPAR2_805190,
CPAR2_805240, CPAR2_805250, CPAR2_805340, CPAR2_805350, CPAR2_805400, CPAR2_805450, CPAR2_805590, CPAR2_805620, CPAR2_805640, CPAR2_805650, CPAR2_805780, CPAR2_805790, CPAR2_805900, CPAR2_805910, CPAR2_805920, CPAR2_805930, CPAR2_805950, CPAR2_805960, CPAR2_805980, CPAR2_805990, CPAR2_806010, CPAR2_806030, CPAR2_806040, CPAR2_806230, CPAR2_806300,
CPAR2_806310, CPAR2_806480, PIR1, CPAR2_806500, CPAR2_806520, CPAR2_806580, CPAR2_806620, CPAR2_806630, CPAR2_806640, CPAR2_806740, CPAR2_806750, CPAR2_806780, CPAR2_806830, CPAR2_806840, CPAR2_806890, CPAR2_806900, CPAR2_806920, CPAR2_807030, CPAR2_807040, CPAR2_807080, CPAR2_807090, CPAR2_807110, CPAR2_807120, CPAR2_807280, CPAR2_807320,
CPAR2_807360, CPAR2_807380, CPAR2_807440, CPAR2_807450, CPAR2_807510, CPAR2_807520, CPAR2_807580, CPAR2_807590, CPAR2_807820, CPAR2_807870, CPAR2_807880, CPAR2_807890, CPAR2_807910, CPAR2_807950, CPAR2_807980, CPAR2_808000, CPAR2_808010, CPAR2_808020, CPAR2_808060, CPAR2_808070, CPAR2_808100, CPAR2_808160, CPAR2_808170, CPAR2_808250, CPAR2_808280,
CPAR2_808290, CPAR2_808300, CPAR2_808330, CPAR2_808400, CPAR2_808550, CPAR2_808560, CPAR2_808570, CPAR2_808610, CPAR2_808620, CPAR2_808630, CPAR2_808660, CPAR2_808670, CPAR2_808810, PLB51, CPAR2_808940, CPAR2_808950, CPAR2_809040, CPAR2_809050, CPR-C2, CUP9, CYC1, DAC1, EFG1, FAV2, FET3,
FRP1, FTR1, GAD1, GAL1, GAL10, GAL102, GAL7, GAP2, GCN4, GDH3, HGC1, HIS7, HOM2, HOM3, ICL1, KGD1, KRE1, LIP1, LIP2, LPD1, LPG20, LSC1, MDR1, MIP1, MLS1,
MLT1, MNX2, NAG4, NCE103, NTC1, NUC1, OYE32, PCL1, PDC11, PDI1, PGA23, PGA30, PGA62, PGI1, PMA1, PTR2, RBT1, RTA3, SADH, SCH9, SCR2, SMF12, STP4, TPO3, XOG1,
YWP1

RNA-seq - wt vs TF mutant (indirect evidence; PMID 25233198). Strain CDC317. Condition: Biofilm growth (SD medium, 50 mM glucose, 37.C). Genes positively regulated (11):
CPAR2_101090, CPAR2_108520, CPAR2_207250, CPAR2_207840, CPAR2_208710, CPAR2_300680, CPAR2_300870, CPAR2_405060, CPAR2_602200, CPAR2_702590, SCR3

RNA-seq - wt vs TF mutant (indirect evidence; PMID 25233198). Strain CDC317. Condition: Biofilm growth (SD medium, 50 mM glucose, 37.C). Genes negatively regulated (9):
CPAR2_104640, CPAR2_108890, CPAR2_203210, CPAR2_205460, CPAR2_300600, CPAR2_400450, CPAR2_600420, CPAR2_803070, CPAR2_809010

RNA-seq - wt vs TF mutant (indirect evidence; PMID 23895281). Strain CDC317. Condition: YPD growth, 30ºC. Genes negatively regulated (185):
AOX2, CPAR2_100480, CPAR2_100490, CPAR2_101120, CPAR2_101340, CPAR2_101670, CPAR2_102020, CPAR2_102230, CPAR2_102590, SAP9, CPAR2_102630, CPAR2_103080, CPAR2_104430, CPAR2_104510, CPAR2_104640, CPAR2_105020, CPAR2_105070, CPAR2_105360, CPAR2_106700, CPAR2_106920, CPAR2_106950, CPAR2_106970, CPAR2_107900, CPAR2_108410, CPAR2_108890,
CPAR2_109160, CPAR2_109270, CPAR2_109490, CPAR2_109690, CPAR2_200640, CPAR2_200970, CPAR2_201200, CPAR2_201430, ERG2, CPAR2_202000, CPAR2_202090, CPAR2_202450, CPAR2_202860, CPAR2_202940, CPAR2_203050, CPAR2_203310, CPAR2_203380, CPAR2_203440, CPAR2_204420, CPAR2_204690, CPAR2_204700, CPAR2_205290, CPAR2_205440, CPAR2_205450, CPAR2_205500,
CPAR2_205820, CPAR2_208500, CPAR2_208520, CPAR2_208530, CPAR2_208580, CPAR2_208870, CPAR2_209550, CPAR2_210150, CPAR2_210310, CPAR2_210480, CPAR2_210700, CPAR2_211920, CPAR2_211990, CPAR2_212180, CPAR2_212810, CPAR2_212850, CPAR2_212880, SOD4, CPAR2_300330, CPAR2_301440, CPAR2_301500, CPAR2_301800, CPAR2_301940, CPAR2_302540, CPAR2_303790,
CPAR2_304000, CPAR2_400400, CPAR2_400510, CPAR2_400570, CPAR2_401300, CPAR2_401380, CPAR2_401450, CPAR2_401480, CPAR2_401490, CPAR2_402020, CPAR2_402470, CPAR2_402620, CPAR2_402810, CPAR2_403270, CPAR2_403660, CPAR2_403960, CPAR2_404100, CPAR2_404550, ALS7, CPAR2_404850, ERG6, CPAR2_405030, CPAR2_405830, CPAR2_406030, CPAR2_406690,
CPAR2_406710, CPAR2_407190, CPAR2_407280, CPAR2_407560, CPAR2_407990, CPAR2_500170, CPAR2_500350, CPAR2_500850, CPAR2_501000, CPAR2_501580, CPAR2_502080, CPAR2_502090, CPAR2_502220, CPAR2_502700, CPAR2_502960, CPAR2_503030, CPAR2_503880, CPAR2_600030, CPAR2_600150, CPAR2_600270, CPAR2_600530, CPAR2_601190, CPAR2_601640, CPAR2_601770, CPAR2_602050,
CPAR2_602390, CPAR2_602400, CPAR2_602520, CPAR2_603350, CPAR2_603590, FAD2, CPAR2_700580, CPAR2_700800, CPAR2_701000, CPAR2_701380, CPAR2_701410, CPAR2_701510, CPAR2_702040, CPAR2_702700, CPAR2_702810, CPAR2_703320, CPAR2_703370, CPAR2_703380, CPAR2_800150, CPAR2_800410, CPAR2_800900, CPAR2_801210, CPAR2_801440, CPAR2_802060, CPAR2_802070,
CPAR2_802640, CPAR2_803600, CPAR2_803830, CPAR2_804060, CPAR2_805280, CPAR2_805340, CPAR2_805410, CPAR2_805710, CPAR2_805790, CPAR2_806240, CPAR2_806310, PIR1, CPAR2_806750, CPAR2_806840, CPAR2_808100, CPAR2_808570, CPAR2_808730, CPAR2_808950, ECM331, ERG11, FAS1, FAS2, GAL1, GDH3, HGT10,
MLS1, OLE1, OYE32, PGA30, PLB3, RHD3, SAPP1, SAPP2, SAPP3, SCR2

RNA-seq - wt vs TF mutant (indirect evidence; PMID 23895281). Strain CDC317. Condition: YPD 30.C. Genes negatively regulated (185):
AOX2, CPAR2_100480, CPAR2_100490, CPAR2_101120, CPAR2_101340, CPAR2_101670, CPAR2_102020, CPAR2_102230, CPAR2_102590, SAP9, CPAR2_102630, CPAR2_103080, CPAR2_104430, CPAR2_104510, CPAR2_104640, CPAR2_105020, CPAR2_105070, CPAR2_105360, CPAR2_106700, CPAR2_106920, CPAR2_106950, CPAR2_106970, CPAR2_107900, CPAR2_108410, CPAR2_108890,
CPAR2_109160, CPAR2_109270, CPAR2_109490, CPAR2_109690, CPAR2_200640, CPAR2_200970, CPAR2_201200, CPAR2_201430, ERG2, CPAR2_202000, CPAR2_202090, CPAR2_202450, CPAR2_202860, CPAR2_202940, CPAR2_203050, CPAR2_203310, CPAR2_203380, CPAR2_203440, CPAR2_204420, CPAR2_204690, CPAR2_204700, CPAR2_205290, CPAR2_205440, CPAR2_205450, CPAR2_205500,
CPAR2_205820, CPAR2_208500, CPAR2_208520, CPAR2_208530, CPAR2_208580, CPAR2_208870, CPAR2_209550, CPAR2_210150, CPAR2_210310, CPAR2_210480, CPAR2_210700, CPAR2_211920, CPAR2_211990, CPAR2_212180, CPAR2_212810, CPAR2_212850, CPAR2_212880, SOD4, CPAR2_300330, CPAR2_301440, CPAR2_301500, CPAR2_301800, CPAR2_301940, CPAR2_302540, CPAR2_303790,
CPAR2_304000, CPAR2_400400, CPAR2_400510, CPAR2_400570, CPAR2_401300, CPAR2_401380, CPAR2_401450, CPAR2_401480, CPAR2_401490, CPAR2_402020, CPAR2_402470, CPAR2_402620, CPAR2_402810, CPAR2_403270, CPAR2_403660, CPAR2_403960, CPAR2_404100, CPAR2_404550, ALS7, CPAR2_404850, ERG6, CPAR2_405030, CPAR2_405830, CPAR2_406030, CPAR2_406690,
CPAR2_406710, CPAR2_407190, CPAR2_407280, CPAR2_407560, CPAR2_407990, CPAR2_500170, CPAR2_500350, CPAR2_500850, CPAR2_501000, CPAR2_501580, CPAR2_502080, CPAR2_502090, CPAR2_502220, CPAR2_502700, CPAR2_502960, CPAR2_503030, CPAR2_503880, CPAR2_600030, CPAR2_600150, CPAR2_600270, CPAR2_600530, CPAR2_601190, CPAR2_601640, CPAR2_601770, CPAR2_602050,
CPAR2_602390, CPAR2_602400, CPAR2_602520, CPAR2_603350, CPAR2_603590, FAD2, CPAR2_700580, CPAR2_700800, CPAR2_701000, CPAR2_701380, CPAR2_701410, CPAR2_701510, CPAR2_702040, CPAR2_702700, CPAR2_702810, CPAR2_703320, CPAR2_703370, CPAR2_703380, CPAR2_800150, CPAR2_800410, CPAR2_800900, CPAR2_801210, CPAR2_801440, CPAR2_802060, CPAR2_802070,
CPAR2_802640, CPAR2_803600, CPAR2_803830, CPAR2_804060, CPAR2_805280, CPAR2_805340, CPAR2_805410, CPAR2_805710, CPAR2_805790, CPAR2_806240, CPAR2_806310, PIR1, CPAR2_806750, CPAR2_806840, CPAR2_808100, CPAR2_808570, CPAR2_808730, CPAR2_808950, ECM331, ERG11, FAS1, FAS2, GAL1, GDH3, HGT10,
MLS1, OLE1, OYE32, PGA30, PLB3, RHD3, SAPP1, SAPP2, SAPP3, SCR2

RNA-seq - wt vs TF mutant (indirect evidence; PMID 23895281). Strain CDC317. Condition: YPD growth, 30ºC. Genes positively regulated (167):
ARO3, ASN1, CPAR2_100090, CPAR2_101350, CPAR2_101500, CPAR2_101770, CPAR2_101860, CPAR2_101870, CPAR2_102270, CPAR2_102780, CPAR2_102830, CPAR2_103160, CPAR2_103260, CPAR2_103270, CPAR2_104290, CPAR2_105050, CPAR2_105990, CPAR2_106080, FKS1, CPAR2_106530, CPAR2_106560, CPAR2_106620, CPAR2_107280, CPAR2_107500, CPAR2_108210,
CPAR2_108280, CPAR2_108380, CPAR2_109590, CPAR2_202540, CPAR2_202800, CPAR2_203080, CPAR2_203090, CPAR2_203880, CPAR2_204330, CPAR2_204620, CPAR2_204630, CPAR2_204970, CPAR2_205050, CPAR2_205070, CPAR2_206810, CPAR2_207000, CPAR2_207780, CPAR2_208430, CPAR2_210100, CPAR2_210180, CPAR2_210420, CPAR2_210430, CPAR2_210900, CPAR2_211420, CPAR2_211560,
IDH2, CPAR2_211860, CPAR2_212110, CPAR2_212150, CPAR2_212520, CPAR2_213930, CSA1, CPAR2_300130, CPAR2_300320, CPAR2_300570, CPAR2_300740, CPAR2_301020, CPAR2_301300, CPAR2_301400, CPAR2_301470, CPAR2_301630, CPAR2_302440, CPAR2_302960, CPAR2_303820, CPAR2_304110, CPAR2_400130, CPAR2_400250, CPAR2_400880, CPAR2_401180, CPAR2_401360,
CPAR2_401550, CPAR2_402900, RBT51, CPAR2_403160, CPAR2_404090, CPAR2_404190, ALS6, CPAR2_405140, CPAR2_405150, CPAR2_405270, CPAR2_405780, CPAR2_406100, CPAR2_406530, CPAR2_406540, CPAR2_407170, CPAR2_500150, CPAR2_500490, CPAR2_500500, CPAR2_500690, CPAR2_501330, CPAR2_501800, CHT2, CPAR2_502310, CPAR2_502340, CPAR2_503940,
CPAR2_504080, CPAR2_600590, CPAR2_600600, CPAR2_601540, CPAR2_601920, CPAR2_602040, CPAR2_602330, CPAR2_602680, CPAR2_602730, CPAR2_602820, CPAR2_603050, CPAR2_603060, CPAR2_603100, CPAR2_603450, CPAR2_700420, CPAR2_700650, CPAR2_700950, CPAR2_700960, CPAR2_701470, CPAR2_702640, CPAR2_703390, CPAR2_704020, CPAR2_704260, CPAR2_800720, CPAR2_801850,
FAD3, CPAR2_802250, CPAR2_802940, CPAR2_803100, CPAR2_803820, CPAR2_804630, CPAR2_804670, PLB5, CPAR2_804730, CPAR2_804740, CPAR2_805160, CPAR2_805510, CPAR2_805900, CPAR2_805980, CPAR2_806400, CPAR2_806500, CPAR2_806520, CPAR2_806580, CPAR2_806720, CPAR2_806890, CPAR2_806910, CPAR2_807030, CPAR2_807190, CPAR2_807360, CPAR2_808200,
CPAR2_808250, CPAR2_808620, PLB51, CPR-C1, CYC1, EFG1, FAV3, FRP1, FTR1, GAD1, HIS1, KRE1, PGA62, SMF12, SOU2, STP4, TPO3

RNA-seq - wt vs TF mutant (indirect evidence; PMID 23895281). Strain CDC317. Condition: YPD 30.C. Genes positively regulated (167):
ARO3, ASN1, CPAR2_100090, CPAR2_101350, CPAR2_101500, CPAR2_101770, CPAR2_101860, CPAR2_101870, CPAR2_102270, CPAR2_102780, CPAR2_102830, CPAR2_103160, CPAR2_103260, CPAR2_103270, CPAR2_104290, CPAR2_105050, CPAR2_105990, CPAR2_106080, FKS1, CPAR2_106530, CPAR2_106560, CPAR2_106620, CPAR2_107280, CPAR2_107500, CPAR2_108210,
CPAR2_108280, CPAR2_108380, CPAR2_109590, CPAR2_202540, CPAR2_202800, CPAR2_203080, CPAR2_203090, CPAR2_203880, CPAR2_204330, CPAR2_204620, CPAR2_204630, CPAR2_204970, CPAR2_205050, CPAR2_205070, CPAR2_206810, CPAR2_207000, CPAR2_207780, CPAR2_208430, CPAR2_210100, CPAR2_210180, CPAR2_210420, CPAR2_210430, CPAR2_210900, CPAR2_211420, CPAR2_211560,
IDH2, CPAR2_211860, CPAR2_212110, CPAR2_212150, CPAR2_212520, CPAR2_213930, CSA1, CPAR2_300130, CPAR2_300320, CPAR2_300570, CPAR2_300740, CPAR2_301020, CPAR2_301300, CPAR2_301400, CPAR2_301470, CPAR2_301630, CPAR2_302440, CPAR2_302960, CPAR2_303820, CPAR2_304110, CPAR2_400130, CPAR2_400250, CPAR2_400880, CPAR2_401180, CPAR2_401360,
CPAR2_401550, CPAR2_402900, RBT51, CPAR2_403160, CPAR2_404090, CPAR2_404190, ALS6, CPAR2_405140, CPAR2_405150, CPAR2_405270, CPAR2_405780, CPAR2_406100, CPAR2_406530, CPAR2_406540, CPAR2_407170, CPAR2_500150, CPAR2_500490, CPAR2_500500, CPAR2_500690, CPAR2_501330, CPAR2_501800, CHT2, CPAR2_502310, CPAR2_502340, CPAR2_503940,
CPAR2_504080, CPAR2_600590, CPAR2_600600, CPAR2_601540, CPAR2_601920, CPAR2_602040, CPAR2_602330, CPAR2_602680, CPAR2_602730, CPAR2_602820, CPAR2_603050, CPAR2_603060, CPAR2_603100, CPAR2_603450, CPAR2_700420, CPAR2_700650, CPAR2_700950, CPAR2_700960, CPAR2_701470, CPAR2_702640, CPAR2_703390, CPAR2_704020, CPAR2_704260, CPAR2_800720, CPAR2_801850,
FAD3, CPAR2_802250, CPAR2_802940, CPAR2_803100, CPAR2_803820, CPAR2_804630, CPAR2_804670, PLB5, CPAR2_804730, CPAR2_804740, CPAR2_805160, CPAR2_805510, CPAR2_805900, CPAR2_805980, CPAR2_806400, CPAR2_806500, CPAR2_806520, CPAR2_806580, CPAR2_806720, CPAR2_806890, CPAR2_806910, CPAR2_807030, CPAR2_807190, CPAR2_807360, CPAR2_808200,
CPAR2_808250, CPAR2_808620, PLB51, CPR-C1, CYC1, EFG1, FAV3, FRP1, FTR1, GAD1, HIS1, KRE1, PGA62, SMF12, SOU2, STP4, TPO3

RNA-seq analysis - WT vs TF Deletion (indirect evidence; PMID 25233198). Strain CLIB214. Condition: Grown in SD medium with 50 mM glucose at 37 ºC to and A600 of 1. Transcription factor gene deletion. Genes negatively regulated (1806):
18S-rRNA, 5.8S-rRNA, 5S-rRNA, ADH1, AOX2, ARG1, ARO2, ATC1, BUD16, CAT8, CEK1, CIT1, COX15, COX4, CPA1, CPAR2_100040, CPAR2_100060, CPAR2_100100, PGA4, CPAR2_100160, CPAR2_100190, CPAR2_100230, CPAR2_100250, CPAR2_100260, CPAR2_100370,
CPAR2_100380, CPAR2_100390, CPAR2_100430, CPAR2_100440, CPAR2_100450, HBT4, CPAR2_100540, CPAR2_100565, CPAR2_100570, CPAR2_100580, CPAR2_100600, CPAR2_100630, CPAR2_100640, CPAR2_100650, CPAR2_100660, CPAR2_100680, CPAR2_100750, CPAR2_100770, CPAR2_100780, CPAR2_100800, CPAR2_100840, CPAR2_100850, CPAR2_100880, CPAR2_100900.1, CPAR2_100930,
CPAR2_100970, CPAR2_101010, CPAR2_101070, CPAR2_101110, CPAR2_101120, CPAR2_101160, CPAR2_101170, CPAR2_101210, CPAR2_101290, CPAR2_101300, CPAR2_101340, CPAR2_101480, CPAR2_101500, CPAR2_101510, CPAR2_101610, CPAR2_101620, CPAR2_101630, CPAR2_101840, CPAR2_101860, CPAR2_101870, CPAR2_101930, CPAR2_101950, CPAR2_101970, CPAR2_102000, CPAR2_102010,
CPAR2_102030, CPAR2_102060, CPAR2_102070, CPAR2_102080, CPAR2_102120, CPAR2_102130, CPAR2_102160, CPAR2_102250, CPAR2_102260, CPAR2_102330, CPAR2_102340, CPAR2_102360, CPAR2_102400, CPAR2_102440, CPAR2_102450, CPAR2_102470, CPAR2_102500, CPAR2_102590, CPAR2_102600, SAP9, CPAR2_102630, CPAR2_102640, CPAR2_102710, CPAR2_102720, CPAR2_102740,
CPAR2_102760, CPAR2_102770, CPAR2_102810, CPAR2_102820, CPAR2_102840, CPAR2_102860, CPAR2_102870, CPAR2_102930, CPAR2_103010, CPAR2_103030, CPAR2_103040, CPAR2_103050, CPAR2_103080, CPAR2_103090, CPAR2_103110, CPAR2_103120, CPAR2_103140, CPAR2_103240, CPAR2_103280, CPAR2_103380, CPAR2_103390, CPAR2_103420, CPAR2_103450, CPAR2_103510, CPAR2_103520,
CPAR2_103550, CPAR2_103610, CPAR2_103630, HAC1, CPAR2_103750, CPAR2_103770, CPAR2_103800, CPAR2_103810, CPAR2_103850, CPAR2_103860, CPAR2_103890, CPAR2_103900, CPAR2_103990, CPAR2_104010, CPAR2_104030, CPAR2_104040, CPAR2_104100, CPAR2_104195, CPAR2_104200, CPAR2_104290, CPAR2_104360, CPAR2_104440, CPAR2_104450, CPAR2_104460, CPAR2_104510,
CPAR2_104530, CPAR2_104550, CPAR2_104600, CPAR2_104840, CPAR2_104920, CPAR2_104940, CPAR2_104960, CPAR2_104970, CPAR2_105070, CPAR2_105160, CPAR2_105220, CPAR2_105310, CPAR2_105360, CPAR2_105370, CPAR2_105440, CPAR2_105460, CPAR2_105490, ERG3, CPAR2_105570, CPAR2_105600, CPAR2_105660, CPAR2_105740, CPAR2_105790, CPAR2_105810, CPAR2_105820,
CPAR2_105850, CPAR2_105860, CPAR2_105870, CPAR2_105900, CPAR2_105910, CPAR2_105930, CPAR2_105940, CPAR2_106030, CPAR2_106040, CPAR2_106120, CPAR2_106250, CPAR2_106290, CPAR2_106300, CPAR2_106310, CPAR2_106450, CPAR2_106460, CPAR2_106540, CPAR2_106580, CPAR2_106780, CPAR2_106790, CPAR2_106800, CPAR2_106830, CPAR2_106880, CPAR2_106890, CPAR2_106900,
CPAR2_106910, CPAR2_106920, SSA2, CPAR2_106950, CPAR2_107010, CPAR2_107020, CPAR2_107030, CPAR2_107040, CPAR2_107050, CPAR2_107090, CPAR2_107100, CPAR2_107140, CPAR2_107150, CPAR2_107160, CPAR2_107180, CPAR2_107230, CPAR2_107240, CPAR2_107260, CPAR2_107290, CPAR2_107350, CPAR2_107480, CPAR2_107500, CPAR2_107530, CPAR2_107540, CPAR2_107550,
CPAR2_107600, CPAR2_107660, CPAR2_107670, CPAR2_107690, CPAR2_107710, CPAR2_107730, CPAR2_107800, CPAR2_107820, CPAR2_107830, CPAR2_107840, CPAR2_107870, CPAR2_107900, CPAR2_107920, CPAR2_107930, CPAR2_107940, CPAR2_107960, CPAR2_107990, CPAR2_108140, CPAR2_108230, CPAR2_108320, CPAR2_108330, CPAR2_108340, CPAR2_108360, CPAR2_108370, CPAR2_108380,
CPAR2_108390, CPAR2_108420, CPAR2_108440, CPAR2_108460, CPAR2_108470, CPAR2_108510, CPAR2_108530, CPAR2_108670, CPAR2_108690, CPAR2_108700, CPAR2_108720, CPAR2_108770, CPAR2_108790, CPAR2_108900, CPAR2_108915, CPAR2_108930, CPAR2_108950, CPAR2_109010, CPAR2_109020, CPAR2_109030, CPAR2_109070, CPAR2_109130, CPAR2_109140, CPAR2_109170, CPAR2_109190,
CPAR2_109210, CPAR2_109220, CPAR2_109230, CPAR2_109310, CPAR2_109340, CPAR2_109350, CPAR2_109400, CPAR2_109430, CPAR2_109460, CPAR2_109500, CPAR2_109510, CPAR2_109620, CPAR2_109640, CPAR2_109670, CPAR2_109710, CPAR2_109730, CPAR2_109800, CPAR2_109830, CPAR2_109890, CPAR2_109900, CPAR2_109940, CPAR2_109960, CPAR2_110000, CPAR2_110030, CPAR2_110090,
CPAR2_110150, CPAR2_110220, CPAR2_110280, CPAR2_110320, CPAR2_110340, CPAR2_110370, CPAR2_110420, CPAR2_110460, CPAR2_200030, CPAR2_200060, CPAR2_200070, CPAR2_200120, CPAR2_200130, CPAR2_200140, CPAR2_200160, CPAR2_200260, CPAR2_200270, CPAR2_200290, CPAR2_200300, CPAR2_200360, PGA1, CPAR2_200420, CPAR2_200430, CPAR2_200470, CPAR2_200560,
CPAR2_200580, CPAR2_200650, CPAR2_200660, CPAR2_200750, CPAR2_200800, CPAR2_200840, CPAR2_200860, CPAR2_200870, CPAR2_200890, CPAR2_201000, CPAR2_201010, CPAR2_201020, CPAR2_201100, CPAR2_201160, CPAR2_201170, CPAR2_201180, CPAR2_201210, CPAR2_201230, CPAR2_201250, CPAR2_201280, CPAR2_201290, CPAR2_201320, CPAR2_201360, CPAR2_201430, CPAR2_201440,
CPAR2_201470, ERG2, CPAR2_201510, CPAR2_201550, CPAR2_201580, CPAR2_201620, CPAR2_201630, CPAR2_201650, CPAR2_201680, CPAR2_201820, CPAR2_201840, CPAR2_201920, CPAR2_201930, CPAR2_201950, CPAR2_201980, CPAR2_201990, CPAR2_202000, CPAR2_202040, CPAR2_202080, CPAR2_202110, CPAR2_202140, CPAR2_202160, CPAR2_202190, CPAR2_202200, CPAR2_202210,
CPAR2_202260, CPAR2_202330, CPAR2_202360, CPAR2_202370, CPAR2_202430, CPAR2_202440, CPAR2_202470, CPAR2_202510, CPAR2_202550, CPAR2_202580, CPAR2_202600, CPAR2_202610, CPAR2_202620, CPAR2_202630, CPAR2_202640, CPAR2_202650, CPAR2_202680, CGA1, CPAR2_202710, CPAR2_202740, CPAR2_202760, CPAR2_202860, CPAR2_202870, CPAR2_202890, CPAR2_202900,
CPAR2_202920, CPAR2_202990, CPAR2_203000, CPAR2_203020, CPAR2_203030, CPAR2_203050, CPAR2_203120, CPAR2_203140, CPAR2_203190, CPAR2_203220, CPAR2_203230, CPAR2_203240, CPAR2_203260, CPAR2_203280, CPAR2_203290, CPAR2_203310, CPAR2_203440, CPAR2_203470, CPAR2_203480, CPAR2_203490, CPAR2_203600, CPAR2_203690, CPAR2_203710, CPAR2_203760, CPAR2_203780,
CPAR2_203800, CPAR2_203820, CPAR2_203840, CPAR2_203940, CPAR2_203990, CPAR2_204020, CPAR2_204030, CPAR2_204040, CPAR2_204060, CPAR2_204090, CPAR2_204130.1, CPAR2_204150, CPAR2_204160, CPAR2_204180, CPAR2_204190, CPAR2_204290, CPAR2_204300, CPAR2_204310, CPAR2_204330, CPAR2_204340, CPAR2_204370, CPAR2_204380, CPAR2_204390, CPAR2_204420, CPAR2_204510,
CPAR2_204560, CPAR2_204580, CPAR2_204610, CPAR2_204640, CPAR2_204720, CPAR2_204730, CPAR2_204740, CPAR2_204770, CPAR2_204780, CPAR2_204900, CPAR2_204960, CPAR2_204990, CPAR2_205000, CPAR2_205010, CPAR2_205020, CPAR2_205040, CPAR2_205060, CPAR2_205090, CPAR2_205110, CPAR2_205210, CPAR2_205230, CPAR2_205260, CPAR2_205290, CPAR2_205300, CPAR2_205340,
CPAR2_205370, CPAR2_205450, CPAR2_205470, CPAR2_205540, CPAR2_205570, CPAR2_205590, CPAR2_205600, CPAR2_205680, CPAR2_205710, CPAR2_205720, CPAR2_205730, CPAR2_205740, CPAR2_205790, CPAR2_205830, CPAR2_205840, CPAR2_205860, CPAR2_205870, CPAR2_205875, CPAR2_205880, CPAR2_205910, CPAR2_206000, CPAR2_206020, CPAR2_206130, CPAR2_206140, CPAR2_206290,
CPAR2_206330, CPAR2_206360, CPAR2_206370, CPAR2_206390, CPAR2_206440, CPAR2_206460, CPAR2_206480, CPAR2_206510, CPAR2_206530, CPAR2_206560, CPAR2_206570, CPAR2_206600, CPAR2_206620, CPAR2_206630, CPAR2_206660, CPAR2_206680, CPAR2_206690, CPAR2_206750, CPAR2_206760, CPAR2_206770, CPAR2_206780, CPAR2_206830, CPAR2_206840, CPAR2_206850, CPAR2_206890,
CPAR2_206910, CPAR2_206960, CPAR2_207000, CPAR2_207020, CPAR2_207050, CPAR2_207070, CPAR2_207150, CPAR2_207160, CPAR2_207170, CPAR2_207210, CPAR2_207230, CPAR2_207300, CPAR2_207320, CPAR2_207350, CPAR2_207380, CPAR2_207530, CPAR2_207540, CPAR2_207550, CPAR2_207590, CPAR2_207760, CPAR2_207770, CPAR2_207790, CPAR2_207810, CPAR2_207830, CPAR2_207850,
CPAR2_207860, CPAR2_207870, CPAR2_207880, CPAR2_207960, CPAR2_207990, CPAR2_208010, CPAR2_208020, CPAR2_208030, CPAR2_208070, CPAR2_208100, CPAR2_208110, CPAR2_208140, CPAR2_208250, CPAR2_208270, CPAR2_208290, CPAR2_208310, CPAR2_208330, CPAR2_208360, CPAR2_208370, CPAR2_208420, CPAR2_208430, CPAR2_208450, CPAR2_208470, CPAR2_208480, CPAR2_208530,
CPAR2_208580, CPAR2_208660, CPAR2_208700, CPAR2_208750, CPAR2_208770, CPAR2_208780, CPAR2_208800, CPAR2_208850, CPAR2_208880, CPAR2_208930, CPAR2_209010, CPAR2_209030, CPAR2_209040, CPAR2_209080, CPAR2_209090, CPAR2_209130, CPAR2_209180, CPAR2_209200, CPAR2_209220, CPAR2_209250, CPAR2_209300, CPAR2_209330, CPAR2_209360, CPAR2_209410, CPAR2_209430,
CPAR2_209460, CPAR2_209510, CPAR2_209540, CPAR2_209550, CPAR2_209580, CPAR2_209600, CPAR2_209610, CPAR2_209720, CPAR2_209740, CPAR2_209750, CPAR2_209770, CPAR2_209840, CPAR2_209870, CPAR2_209880, CPAR2_209980, CPAR2_209990, CPAR2_210030, CPAR2_210050, CPAR2_210060, CPAR2_210080, CPAR2_210100, CPAR2_210130, CPAR2_210140, CPAR2_210180, CPAR2_210310,
CPAR2_210320, CPAR2_210340, CPAR2_210345, CPAR2_210370, CPAR2_210390, CPAR2_210400, CPAR2_210410, CPAR2_210480, CPAR2_210500, CPAR2_210570, CPAR2_210580, CPAR2_210630, CPAR2_210650, CPAR2_210680, CPAR2_210700, CPAR2_210730, CPAR2_210740, CPAR2_210760, CPAR2_210770, CPAR2_210780, CPAR2_210870, CPAR2_210910, CPAR2_210940, CPAR2_210960, CPAR2_210970,
CPAR2_210980, CPAR2_211010, CPAR2_211030, CPAR2_211100, CPAR2_211140, CPAR2_211220, CPAR2_211240, CPAR2_211300, CPAR2_211330, CPAR2_211360, CPAR2_211390, CPAR2_211410, CPAR2_211450, CPAR2_211470, CPAR2_211490, CPAR2_211520, CPAR2_211550, CPAR2_211560, CPAR2_211570, CPAR2_211580, IDH2, CPAR2_211620, CPAR2_211640, CPAR2_211700, CPAR2_211760,
CPAR2_211770, CPAR2_211780, CPAR2_211790, CPAR2_211850, CPAR2_212030, CPAR2_212050, CPAR2_212100, CPAR2_212120, CPAR2_212140, CPAR2_212160, CPAR2_212170, CPAR2_212240, CPAR2_212250, CPAR2_212360, CPAR2_212380, CPAR2_212390, CPAR2_212400, CPAR2_212420, CPAR2_212440, CPAR2_212450, CPAR2_212500, CPAR2_212520, CPAR2_212530, CPAR2_212540, CPAR2_212550,
CPAR2_212610, CPAR2_212630, CPAR2_212690, CPAR2_212700, CPAR2_212710, CPAR2_212730, CPAR2_212760, CPAR2_212780, CPAR2_212790, CPAR2_212810, CPAR2_212820, CPAR2_212850, CPAR2_212860, CPAR2_212870, CPAR2_212880, CPAR2_212930, OCT1, CPAR2_213040, CPAR2_213060, CPAR2_213070, SOD4, CPAR2_213090, CPAR2_213120, CPAR2_213170, CPAR2_213180,
CPAR2_213200, CPAR2_213210, CPAR2_213220, CPAR2_213250, CPAR2_213260, CPAR2_213300, CPAR2_213330, CPAR2_213340, CPAR2_213400, CPAR2_213430, CPAR2_213470, CPAR2_213480, CPAR2_213490, CPAR2_213530, CPAR2_213610, CPAR2_213630, CPAR2_213660, CPAR2_213670, CPAR2_213720, CPAR2_213760, CPAR2_213780, CPAR2_213850, CPAR2_213860, CPAR2_213960, CPAR2_213970,
CPAR2_214020, CPAR2_214040, CPAR2_214100, CPAR2_214110, CPAR2_214120, CPAR2_214160, CPAR2_300030, CPAR2_300070, CPAR2_300080, CPAR2_300100, CPAR2_300140, CPAR2_300230, CPAR2_300250, CPAR2_300260, CPAR2_300330, CPAR2_300340, CPAR2_300350, CPAR2_300360, CPAR2_300410, CPAR2_300530, CPAR2_300550, CPAR2_300580, CPAR2_300590, CPAR2_300620, CPAR2_300630,
CPAR2_300650, CPAR2_300700, CPAR2_300720, CPAR2_300730, CPAR2_300760, CPAR2_300770, CPAR2_300780, CPAR2_300800, CPAR2_300860, CPAR2_300910, CPAR2_300920, CPAR2_300940, CPAR2_300960, CPAR2_300980, CPAR2_301010, CPAR2_301150, CPAR2_301170, CPAR2_301270, CPAR2_301280, CPAR2_301290, CPAR2_301370, CPAR2_301390, CPAR2_301400, CPAR2_301410, CPAR2_301430,
CPAR2_301500, CPAR2_301510, SSR1, CPAR2_301570, CPAR2_301600, CPAR2_301610, CPAR2_301640, CPAR2_301720, CPAR2_301840, CPAR2_301940, CPAR2_301960, CPAR2_301970, CPAR2_302000, CPAR2_302030, CPAR2_302070, CPAR2_302090, CPAR2_302100, CPAR2_302290, CPAR2_302300, CPAR2_302330, CPAR2_302420, CPAR2_302450, CPAR2_302460, CPAR2_302470, CPAR2_302480,
CPAR2_302510, CPAR2_302530, CPAR2_302590, CPAR2_302600, CPAR2_302620, CPAR2_302640, CPAR2_302670, CPAR2_302710, CPAR2_302760, CPAR2_302780, CPAR2_302800, CPAR2_302830, CPAR2_302840, CPAR2_302960, CPAR2_302970, CPAR2_302980, CPAR2_302990, CPAR2_303050, CPAR2_303060, CPAR2_303070, CPAR2_303100, CPAR2_303110, CPAR2_303120, CPAR2_303130, CPAR2_303160,
CPAR2_303180, CPAR2_303280, CPAR2_303300, CPAR2_303310, CPAR2_303320, CPAR2_303330, CPAR2_303340, CPAR2_303350, CPAR2_303410, CPAR2_303460, CPAR2_303490, CPAR2_303530, CPAR2_303540, CPAR2_303610, CPAR2_303640, CPAR2_303650, CPAR2_303720, CPAR2_303750, CPAR2_303780, CPAR2_303790, CPAR2_303800, CPAR2_303830, CPAR2_303840, CPAR2_303850, CPAR2_303960,
CPAR2_303970, CPAR2_303990, CPAR2_304000, CPAR2_304060, CPAR2_304070, CPAR2_304090, CPAR2_304100, CPAR2_304110, CPAR2_304120, CPAR2_304140, CPAR2_304150, CPAR2_304170, CPAR2_304220, CPAR2_304250, CPAR2_304260, CPAR2_304350, CPAR2_304360, CDR1B, CPAR2_400070, CPAR2_400080, CPAR2_400090, CPAR2_400095, CPAR2_400110, CPAR2_400120, CPAR2_400130,
CPAR2_400140, CPAR2_400190, CPAR2_400300, CPAR2_400310, CPAR2_400410, CPAR2_400420, CPAR2_400430, CPAR2_400460, CPAR2_400490, CPAR2_400500, CPAR2_400510, CPAR2_400550, CPAR2_400560, CPAR2_400600, CPAR2_400690, CPAR2_400730, CPAR2_400800, CPAR2_400840, CRH11, CPAR2_400870, PGA53, CPAR2_400930, CPAR2_400970, CPAR2_401000, CPAR2_401030,
CPAR2_401090, CPAR2_401100, CPAR2_401170, CPAR2_401220, CPAR2_401240, CPAR2_401260, CPAR2_401270, CPAR2_401340, CPAR2_401370, CPAR2_401420, CPAR2_401430, CPAR2_401470, CPAR2_401510, CPAR2_401530, BGL2, CPAR2_401630, CPAR2_401640, CPAR2_401670, CPAR2_401680, CPAR2_401720, CPAR2_401730, CPAR2_401740, CPAR2_401760, CPAR2_401920, CPAR2_402020,
CPAR2_402070, CPAR2_402100, CPAR2_402120, CPAR2_402170, CPAR2_402200, CPAR2_402210, CPAR2_402240, CPAR2_402270, CPAR2_402280, CPAR2_402290, CPAR2_402340, CPAR2_402360, CPAR2_402440, CPAR2_402450, CPAR2_402470, CPAR2_402510, CPAR2_402520, CPAR2_402530, CPAR2_402540, CPAR2_402550, CPAR2_402570, CPAR2_402610, CPAR2_402630, CPAR2_402640, CPAR2_402650,
CPAR2_402690, CPAR2_402700, CPAR2_402830, CPAR2_402890, RBT51, CPAR2_402920, CPAR2_402960, CPAR2_403040, CPAR2_403050, CPAR2_403070, CPAR2_403090, CPAR2_403130, CPAR2_403160, CPAR2_403190, CPAR2_403240, CPAR2_403260, CPAR2_403270, CPAR2_403280, CPAR2_403340, CPAR2_403360, CPAR2_403390, CPAR2_403430, CPAR2_403440, CPAR2_403450, CPAR2_403460,
CPAR2_403470, CPAR2_403480, HWP1, CPAR2_403530, CPAR2_403560, CPAR2_403580, CPAR2_403660, CPAR2_403680, CPAR2_403690, CPAR2_403730, CPAR2_403740, CPAR2_403770, CPAR2_403780, CPAR2_403790, CPAR2_403860, CPAR2_403890, CPAR2_403900, CPAR2_403910, CPAR2_403970, CPAR2_404100, CPAR2_404120, CPAR2_404190, CPAR2_404200, CPAR2_404240, CPAR2_404260,
CPAR2_404280, CPAR2_404380, CPAR2_404400, CPAR2_404420, CPAR2_404480, CPAR2_404530, CPAR2_404580, CPAR2_404700, ALS11, CPAR2_404820, CPAR2_404830, CPAR2_404840, CPAR2_404850, CPAR2_404940, CPAR2_404970, ERG6, CPAR2_405030, CPAR2_405090, CPAR2_405100, CPAR2_405150, CPAR2_405180, CPAR2_405220, CPAR2_405260, CPAR2_405340, CPAR2_405410,
CPAR2_405430, NCE102, CPAR2_405530, CPAR2_405560, CPAR2_405590, CPAR2_405720, CPAR2_405730, CPAR2_405810, CPAR2_405840, CPAR2_405910, CPAR2_405920, CPAR2_405930, CPAR2_405960, CPAR2_405980, CPAR2_405990, CPAR2_406020, CPAR2_406030, CPAR2_406070, CPAR2_406120, CPAR2_406210, CPAR2_406220, CPAR2_406310, CPAR2_406420, CPAR2_406460, CPAR2_406490,
CPAR2_406510, CPAR2_406560, CPAR2_406570, CPAR2_406580, CPAR2_406600, CPAR2_406620, CPAR2_406680, CPAR2_406690, ERG9, CPAR2_406860, CPAR2_406910, CPAR2_406960, CPAR2_406970, CPAR2_407040, CPAR2_407070, CPAR2_407090, CPAR2_407120, CPAR2_407130, CPAR2_407140, CPAR2_407150, CPAR2_407160, CPAR2_407180, CPAR2_407220, CPAR2_407290, CPAR2_407370,
CPAR2_407400, CPAR2_407540, CPAR2_407560, CPAR2_407620, CPAR2_407740, CPAR2_407770, CPAR2_407870, CPAR2_407910, CPAR2_407920, CPAR2_407930, CPAR2_407950, CPAR2_500030, CPAR2_500070, CPAR2_500150, CPAR2_500180, CPAR2_500210, CPAR2_500230, CPAR2_500290, CPAR2_500310, CPAR2_500320, CPAR2_500330, CPAR2_500380, CPAR2_500400, CPAR2_500420, CPAR2_500440,
CPAR2_500550, CPAR2_500560, CPAR2_500570, CPAR2_500610, CPAR2_500650, CPAR2_500680.1, CPAR2_500730, CPAR2_500850, CPAR2_500880, CPAR2_500900, SAP10, CPAR2_500940, CPAR2_500960, CPAR2_501030, CPAR2_501110, CPAR2_501130, CPAR2_501200, CPAR2_501230, CPAR2_501240, CPAR2_501260, CPAR2_501300, CPAR2_501320, CPAR2_501370, CPAR2_501415, CPAR2_501440,
CPAR2_501460, CPAR2_501470, CPAR2_501590, CPAR2_501620, CPAR2_501650, CPAR2_501670, CPAR2_501680, CPAR2_501690, CPAR2_501740, CPAR2_501750, CPAR2_501820, CPAR2_501830, CPAR2_501850, CPAR2_501860, CPAR2_501890, CPAR2_501900, CPAR2_501950, CPAR2_501960, CPAR2_501970, CPAR2_502010, CPAR2_502070, CPAR2_502080, CHT2, CPAR2_502150, CPAR2_502160,
CPAR2_502180, CPAR2_502200, CPAR2_502220, CPAR2_502250, CPAR2_502270, CPAR2_502290, CPAR2_502370, CPAR2_502390, CPAR2_502440, CPAR2_502520, CPAR2_502530, CPAR2_502540, CPAR2_502620, CPAR2_502660, CPAR2_502680, CPAR2_502690, CPAR2_502790, CPAR2_502810, CPAR2_502830, CPAR2_502840, CPAR2_502910, CPAR2_502940, CPAR2_502990, CPAR2_503010, CPAR2_503050,
CPAR2_503080, CPAR2_503110, CPAR2_503120, CPAR2_503140, CPAR2_503150, UTR2, CPAR2_503320, CPAR2_503330, CPAR2_503350, CPAR2_503550, CPAR2_503560, CPAR2_503570, CPAR2_503710, CPAR2_503760, CPAR2_503790, CPAR2_503820, CPAR2_503830, CPAR2_503850, CPAR2_503880, CPAR2_503930, CPAR2_503940, CPAR2_503950, CPAR2_503970, CPAR2_503990, CPAR2_504020,
CPAR2_504040, CPAR2_504070, CPAR2_504120, CPAR2_504140, CPAR2_504200, CPAR2_600050, CPAR2_600100, CPAR2_600120, CPAR2_600150, CPAR2_600170, CPAR2_600180, CPAR2_600210, CPAR2_600240, CPAR2_600250, CPAR2_600260, CPAR2_600270, CPAR2_600310, CPAR2_600320, CPAR2_600370, CPAR2_600400, HYR31, CPAR2_600440, CPAR2_600470, CPAR2_600480, CPAR2_600490,
CPAR2_600580, CPAR2_600600, CPAR2_600660, CPAR2_600740, CPAR2_600760, CPAR2_600800, CPAR2_600880, CPAR2_600900, CPAR2_600930, CPAR2_601000, CPAR2_601010, CPAR2_601040, CPAR2_601100, CPAR2_601130, CPAR2_601180, CPAR2_601190, CPAR2_601220, CPAR2_601230, CPAR2_601260, CPAR2_601270, CPAR2_601280, CPAR2_601410, CPAR2_601420, CPAR2_601430, CPAR2_601490,
CPAR2_601520, CPAR2_601530, CPAR2_601620, CPAR2_601630, CPAR2_601710, CPAR2_601770, CPAR2_601790, CPAR2_601820, CPAR2_601910, CPAR2_601920, CPAR2_601990, CPAR2_602040, CPAR2_602120, CPAR2_602135, CPAR2_602160, CPAR2_602180, CPAR2_602210, CPAR2_602290, CPAR2_602300, CPAR2_602310, CPAR2_602340, CPAR2_602410, CPAR2_602420, CPAR2_602440, CPAR2_602480,
CPAR2_602520, CPAR2_602540, CPAR2_602550, CPAR2_602560, CPAR2_602580, CPAR2_602650, CPAR2_602780, CPAR2_602850, CPAR2_602900, CPAR2_602950, CPAR2_602990, CPAR2_603130, CPAR2_603190, CPAR2_603330, CPAR2_603380, CPAR2_603400, CPAR2_603440, CPAR2_603470, CPAR2_603550, CPAR2_603560, CPAR2_603570, CPAR2_603590, CPAR2_603610, CPAR2_603700, CPAR2_603720,
CPAR2_603770, CPAR2_700060, CPAR2_700070, CPAR2_700080, CPAR2_700090, CPAR2_700120, CPAR2_700130, CPAR2_700150, CPAR2_700180, CPAR2_700220, CPAR2_700250, CPAR2_700360, CPAR2_700370, CPAR2_700380, CPAR2_700430, CPAR2_700450, CPAR2_700480, CPAR2_700510, CPAR2_700550, CPAR2_700580, CPAR2_700590, CPAR2_700670, CPAR2_700780, CPAR2_700830, CPAR2_700850,
